Ortholog: transcription factor MYB, plant
KEGG ortholog K09422
Symbol: MYBP

Functional classification
- KEGG Orthology (KO) > Brite Hierarchies > Protein families: genetic information processing > Transcription factors
- Transcription factors > Eukaryotic type > Helix-turn-helix > Tryptophan clusters Myb, Myb-factors

Genes in model organisms
- Arabidopsis thaliana (thale cress): ETC1, MYB13, MYB60, MYB61, FLP, MYB58, AT1G17520, MYB52, MYB51, MYB47, AT1G18960, MYB3, MYB116, MYB117, MYB93, HOS10, MYB112, TRB1, MYB72, MYB50, AtMYB103, MYB20, MYB113, MYB114, MYB90, MYB62, MYB105, MYBL2, AT1G72740, MYB54, MYB122, MYB95, MYB31, MYB63, MYB88, AT2G13960, MYB7, MYB70, MYB100, MYB104, MYB81, ETC2, MYB14, MYB101, RAX2, AS1, MYB25, CPC, MYB2, MYB12, MYB106, MYB57, MYB107, MYB108, MYB83, MYB1, MYB3R-3, MYB65, MYB67, MYB10, MYB5, MYB26, MYB4R1, MYB15, MYB305, MYB118, MYB21, MYB0, TDF1, MYB110, MYB121, MYB48, MYB94, MYB45, MYB84, TRB3, MYB77, MYB27, MYB109, DUO1, MYB17, MYB11, MYB3R2, CPL3, MYB55, MYB74, MYB6, MYB42, MYB79, MYB39, MYB98, MYB102, MYB85, LAF1, MYB97, MYB41, MYB69, MYB32, MYB73, MYB87, MYB4, MYB3R-5, MYB33, MYB29, MYB76, MYB92, MYB64, MYB46, MYB40, MYB66, MYB16, MYB43, MYB9, MYB56, MYB37, MYB86, TT2, MYB89, MYB23, MYB24, MYB115, MYB22, MYB111, MYB78, MYB19, MYB82, TRY, MYB49, MYB120, MYB80, MYB36, MYB119, MYB59, MYB34, MYB28, MYB99, MYB96, MYB53, MYB68, MYBR1, TRB2
- Oryza sativa japonica (Japanese rice): 107275999, 107276247, 107276813, 107278035, 107278734, 107280253, 107280380, 136351119, 136355946, 136356174, 136357441, 4323897, 4323911, 4324241, 4324302, 4324449, 4324664, 4324770, 4324801, 4325181, 4325992, 4326577, 4326726, 4327303, GAM1, MYB15, 4327680, 4327821, 4327914, 4328065, 4328551, 4329770, 4330001, 4330027, 4330115, 4330121, 4330397, 4330632, 4330764, 4330950, 4331584, MYB2, 4333088, 4333315, 4333934, 4334260, 4336055, 4336355, LTR1, 4336500, 4336583, 4336834, 4336841, 4337718, 4337756, 4339005, 4339167, 4339490, 4339548, 4339647, 4339902, 4340430, 4340520, 4340683, 4341475, 4341850, 4342365, 4343302, 4343580, 4343977, 4343988, 4344021, 4344354, 4344665, 4345070, 4345623, 4345652, 4345661, 4345885, 4346238, 4346246, 4346379, 4346997, 4347052, 4347679, 4348906, 4349657, 4349938, 4350036, 4350727, JAMYB, MYBAS1, 4351379, 4352537, myb17, OsPHAN, 4352780, 9266213, 9267500, 9267667, 9268190, 9270835, 9272091, 9272330, 9272333, 9272494, 9272734

References
- Gocal GF et al. GAMYB-like genes, flowering, and gibberellin signaling in Arabidopsis. Plant Physiol 127:1682-93 (2001)
